hypothetical protein (PA0959)

Organism: Pseudomonas aeruginosa PAO1
Location: Cytoplasmic
Specific function: catalytic activity

Gene Ontology
Function: catalytic activity